Organism: Rattus norvegicus
Source: miRTarBase
Content: experimentally tested microRNA to target interactions; genes are those of the organism named

Repressed targets with strong evidence (1):
- Usf2 (upstream transcription factor 2, c-fos interacting): Luciferase reporter assay, Western blotting, Immunohistochemistry (IHC), qRT-PCR, ELISA; PMID 34017372

microRNA: hsa-miR-423-5p
